Caption: Pathway analysis for identifying the cost associated with SCRAM programme delivery. SCRAM, Smartphone Cardiac Rehabilitation, Assisted self-Management.
Paper: Economic evaluation protocol for a multicentre randomised controlled trial to compare Smartphone Cardiac Rehabilitation, Assisted self-Management (SCRAM) versus usual care cardiac rehabilitation among people with coronary heart disease. Lan Gao, et al. BMJ Open. 2020;10(8):e038178. PMC7451486, F1
Pathway figure: Pathway analysis for identifying the cost associated with SCRAM programme delivery
